Relations of Homo sapiens NUP58 in Comparative Toxicogenomics Database, through Pathway Commons
This database curates links between chemicals and genes. Its gene-to-gene pairs are inferred by rule, often only because both genes are linked to the same chemical, so the cited papers may not show a direct effect.

NUP58 has its expression controlled by NOG [PMID 27188386].
NUP58 has its state changed by AQP7 [PMID 11972053, 32406909]; AQP9 [PMID 11972053, 19341753, 32406909]; AS3MT [PMID 28537708, 32406909]; CTSL [PMID 23968587, 32406909]; GSTO1 [PMID 16930657, 32406909]; PNP [PMID 12928150, 19248796, 32406909]; SLCO1B1 [PMID 16479312, 32406909].
NUP58 is affected by 17beta-estradiol [PMID 31614463]; 17beta-hydroxy-5alpha-androstan-3-one [PMID 29581250]; 2,2',4,4'-Tetrabromodiphenyl ether [PMID 19095052]; 2,3,7,8-tetrachlorodibenzodioxine [PMID 21570461, 22574217]; 2-palmitoylglycerol [PMID 37199045]; Arsenic [PMID 18414638]; Copper [PMID 20971185]; N(6)-dimethylallyladenine [PMID 16129123]; N(alpha)-methyl-L-tryptophan [PMID 31054353]; Resveratrol [PMID 23557933]; all-trans-retinoic acid [PMID 33167477]; arsenite(3-) [PMID 32406909]; benzo[a]pyrene diol epoxide I [PMID 19150397, 20018196, 26238291]; bisphenol A [PMID 33670352]; caffeine [PMID 35688186]; cisplatin [PMID 27594783]; cobalt dichloride [PMID 19376846]; crocidolite asbestos [PMID 18687144]; cyclosporin A [PMID 20106945]; dorsomorphin [PMID 27188386]; endosulfan [PMID 26615145]; genistein [PMID 26865667]; gold molecular entity [PMID 34973136]; hydrogen peroxide [PMID 18951874]; ivermectin [PMID 32959892].
NUP58 is affected by methyl methanesulfonate [PMID 23649840]; methylmercury chloride [PMID 23179753]; methylparaben [PMID 31745603]; paracetamol [PMID 21420995, 22230336, 29067470]; sunitinib [PMID 31533062]; tert-butyl hydroperoxide [PMID 27509014]; titanium dioxide [PMID 34973136]; trichostatin A [PMID 24935251, 26272509, 27188386]; valproic acid [PMID 23179753, 25192806, 27188386, 29154799].
NUP58 is in a complex with G3BP1.